Organism: Methanosphaera stadtmanae (strain ATCC 43021 / DSM 3091 / JCM 11832 / MCB-3)

Sub-pathway: L-arginine from L-ornithine and carbamoyl phosphate
Step 1 of 3: Ornithine carbamoyltransferase, gene argF (Msp_0031), UniProt Q2NI83, EC 2.1.3.3
  carbamoyl phosphate + L-ornithine = L-citrulline + phosphate + H(+) [RHEA:19513]
  Location: Cytoplasm
  Evidence for the pathway: by sequence model
Step 2 of 3: Argininosuccinate synthase, gene argG (Msp_1459), UniProt Q2NEC4, EC 6.3.4.5
  L-citrulline + L-aspartate + ATP = 2-(N(omega)-L-arginino)succinate + AMP + diphosphate + H(+) [RHEA:10932]
  Location: Cytoplasm
  Evidence for the pathway: by sequence model
Step 3 of 3: Argininosuccinate lyase, gene argH (Msp_0618), UniProt Q2NGN7, EC 4.3.2.1
  2-(N(omega)-L-arginino)succinate = fumarate + L-arginine [RHEA:24020]
  Location: Cytoplasm
  Evidence for the pathway: by sequence model

Sub-pathway: N(2)-acetyl-L-ornithine from L-glutamate
Step 2 of 4: Acetylglutamate kinase, gene argB (Msp_0550), UniProt Q2NGV4, EC 2.7.2.8
  N-acetyl-L-glutamate + ATP = N-acetyl-L-glutamyl 5-phosphate + ADP [RHEA:14629]
  Location: Cytoplasm
  Function: Catalyzes the ATP-dependent phosphorylation of N-acetyl-L-glutamate.
  Evidence for the pathway: by sequence model
Step 3 of 4: N-acetyl-gamma-glutamyl-phosphate reductase, gene argC (Msp_0552), UniProt Q2NGV2, EC 1.2.1.38
  N-acetyl-L-glutamate 5-semialdehyde + phosphate + NADP(+) = N-acetyl-L-glutamyl 5-phosphate + NADPH + H(+) [RHEA:21588]
  Location: Cytoplasm
  Function: Catalyzes the NADPH-dependent reduction of N-acetyl-5-glutamyl phosphate to yield N-acetyl-L-glutamate 5-semialdehyde.
  Evidence for the pathway: by sequence model

Pathway: L-arginine biosynthesis (amino-acid biosynthesis) in Methanosphaera stadtmanae (strain ATCC 43021 / DSM 3091 / JCM 11832 / MCB-3).
